A pathway in Mus musculus.

How the pathway is wired:
- Sphk1:Asah2:Smpd2:Sphk2 complex binds Edg1 (S1pr1)
- Edg1 (S1pr1) leads to Racgap1 (dashed line)
- Edg1 (S1pr1) leads to Gnai1:Gnai2:Gnai3 complex
- Gnai1:Gnai2:Gnai3 complex leads to Pik3c2g
- Gnai1:Gnai2:Gnai3 complex leads to Plcb3
- Gnai1:Gnai2:Gnai3 complex leads to Mapk3:Mapk1:Mapk7:Mapk12:Mapk6 complex
- Pik3c2g leads to Akt2:Akt3:Akt1 complex
- Akt2:Akt3:Akt1 complex leads to Edg1 (S1pr1)

Also drawn, without a connecting line: GPCRs similar to S1P (Edg3 (S1pr3):Edg8 (S1pr5):Edg5 (S1pr2) complex)

Members (22): Mapk3, Pik3c2g, S1pr3, Mapk1, Racgap1, S1pr1, Sphk1, Gnai1, Mapk7, Plcb3, Akt2, Asah2, Smpd2, Gnai2, S1pr5, Mapk12, Akt3, Akt1, Mapk6, Sphk2, Gnai3, S1pr2

This is the pathway: Signal transduction of S1P receptor
Organism: Mus musculus. WikiPathways WP57.
Classified as: sphingosine 1-phosphate signaling pathway

This is a representation of figure 2 from T. Hla, et al. 2001, Science, 294, pg. 1877.

Sphingosine-1-phosphate (S1P) is a signaling sphingolipid, also known as lysosphingolipid. It is also referred to as a bioactive lipid mediator. Sphingolipids at large form a class of lipids characterized by a particular aliphatic aminoalcohol, which is sphingosine.